# Protoasukamycin
KEGG compound C21145

[Properties]
Formula: C31H34N2O5
Exact mass: 514.2468
Mol weight: 514.61

[Reactions]
Protoasukamycin + NADH + H+ + Oxygen <=> 4-Hydroxyprotoasukamycin + NAD+ + H2O (R11155, EC 1.14.13.215)

[Cross-references]
PubChem: 313046625
